Organism: Homo sapiens

Receptors in cell-cell communication lists:
1. ADRB2 (Beta-2 adrenergic receptor): listed by CellTalkDB, LIANA consensus, LRdb, OmniPath ligrecextra; PMID 32196115, 23798571
2. LDLR (Low-density lipoprotein receptor): listed by CellTalkDB, LIANA consensus, LRdb, OmniPath ligrecextra; PMID 32196115
3. LRP2 (Low-density lipoprotein receptor-related protein 2): listed by CellTalkDB, LIANA consensus, LRdb, OmniPath ligrecextra; PMID 32196115

Ligand: HSPA8
Protein name: Heat shock cognate 71 kDa protein